NAD(+) biosynthesis in Mycobacterium marinum (strain ATCC BAA-535 / M)

Class: Cofactor biosynthesis

Sub-pathway: deamido-NAD(+) from nicotinate D-ribonucleotide
Step 1 of 1: Probable nicotinate-nucleotide adenylyltransferase, gene nadD (MMAR_3749), UniProt B2HME5, EC 2.7.7.18
  nicotinate beta-D-ribonucleotide + ATP + H(+) = deamido-NAD(+) + diphosphate [RHEA:22860]
  Evidence for the pathway: by sequence model
